IL9

Organism: Homo sapiens
Source: NetPath (Pathway Commons 12)

Steps (the source gives no order):

(1) Transport
Moves between compartments (not named in the source): STAT3
PMID: 8704168, 20169197

(2) Binding
Participants: KAT5, STAT3
PMID: 12551922

(3) Binding
Participants: STAT5B
PMID: 9535918

(4) Binding
Participants: IL9, IL9R
PMID: 7718508, 1376929

(5) Binding
Participants: IL9, IL2RG
PMID: 7718508

(6) Binding
Participants: IL9R, IL2RG
PMID: 7718508

(7) Binding
Participants: IRS2, PIK3R1
PMID: 11024460, 11788580

(8) Binding
Participants: IL9R, VCP
PMID: 11086075

(9) Transport
Moves between compartments (not named in the source): STAT1
PMID: 9535918

(10) Transport
Moves between compartments (not named in the source): STAT5B
PMID: 9535918

(11) Transport
Reaction: STAT1:STAT3 [cytoplasm] -> STAT3:STAT1 [Nucleus]
Where:
  STAT1:STAT3 = complex of STAT1, STAT3
  STAT3:STAT1 = complex of STAT3, STAT1
PMID: 9535918

(12) Binding
Participants: IRS2, GRB2
PMID: 11788580

(13) Binding
Participants: STAT1
PMID: 9535918

(14) Binding
Participants: IRS1, GRB2
PMID: 11788580

(15) Binding
Participants: STAT3, STAT1
PMID: 9535918

(16) Binding
Participants: PIK3R1, IRS1
PMID: 11788580

(17) Binding
Participants: IRS1, JAK1
PMID: 7544789

(18) Transport
Moves between compartments (not named in the source): STAT6
PMID: 20169197

(19) Binding
Participants: IL9R, KAT5
PMID: 10486269

(20) Binding
Participants: IL9R, JAK1
PMID: 8756628

(21) Binding
Participants: IL2RG, JAK3
PMID: 15621723

(22) Phosphorylation
Reaction: IRS1 -> IRS1 {phosphorylated} [cytoplasm]

(23) Phosphorylation
Reaction: STAT5B -> STAT5B {phosphorylated} [cytoplasm]

(24) Phosphorylation
Reaction: TYK2 -> TYK2 {phosphorylated} [cytoplasm]

(25) Phosphorylation
Reaction: MAP2K1 -> MAP2K1 {phosphorylated} [cytoplasm]

(26) Phosphorylation
Reaction: MAPK3 -> MAPK3 {phosphorylated} [cytoplasm]

(27) Phosphorylation
Reaction: STAT3 -> STAT3 {phosphorylated} [cytoplasm]

(28) Phosphorylation
Reaction: JAK1 -> JAK1 {phosphorylated} [cytoplasm]

(29) Phosphorylation
Reaction: PTPN11 -> PTPN11 {phosphorylated} [cytoplasm]

(30) Phosphorylation
Reaction: JAK3 -> JAK3 {phosphorylated} [cytoplasm]

(31) Phosphorylation
Reaction: STAT1 -> STAT1 {O4'-phospho-L-tyrosine at 701} [cytoplasm]

(32) Phosphorylation
Reaction: IRS1 -> IRS1 {phosphorylated} [cytoplasm]
Enzyme or catalyst: JAK3
PMID: 7544789

(33) Phosphorylation
Reaction: IRS1 -> IRS1 {phosphorylated} [cytoplasm]
Enzyme or catalyst: JAK1
PMID: 7544789

(34) Phosphorylation
Reaction: JAK1 -> JAK1 {phosphorylated} [cytoplasm]
Enzyme or catalyst: JAK1
PMID: 9261146, 7544789

(35) Phosphorylation
Reaction: JAK3 -> JAK3 {phosphorylated} [cytoplasm]
Enzyme or catalyst: JAK3
PMID: 9261146, 7544789

(36) Phosphorylation
Reaction: STAT5A -> STAT5A {phosphorylated} [cytoplasm]

(37) Phosphorylation
Reaction: IL9R -> IL9R {O4'-phospho-L-tyrosine at 116} [plasma membrane]

(38) Phosphorylation
Reaction: AKT1 -> AKT1 {O-phospho-L-serine at 473} [cytoplasm]

(39) Phosphorylation
Reaction: IRS2 -> IRS2 {phosphorylated} [cytoplasm]

(40) Phosphorylation
Reaction: MAP2K2 -> MAP2K2 {phosphorylated} [cytoplasm]

(41) Phosphorylation
Reaction: SHC1 -> SHC1 {phosphorylated} [cytoplasm]

(42) Phosphorylation
Reaction: MAPK1 -> MAPK1 {phosphorylated} [cytoplasm]

Members (24): AKT1, GRB2, IL2RG, IL9, IL9R, IRS1, IRS2, JAK1, JAK3, KAT5, MAP2K1, MAP2K2, MAPK1, MAPK3, PIK3R1, PTPN11, SHC1, STAT1, STAT3, STAT5A, STAT5B, STAT6, TYK2, VCP